Fgd1 (FYVE, RhoGEF and PH domain containing 1)
Mus musculus, PhosphoSitePlus regulatory sites

Protein type: GEF; GEF, misc.
UniProt: P52734

Modified sites with a known effect (1):
- S205 phosphorylation: LVPRAEAsTSSAAVS | function: intracellular localization | process: cytoskeletal reorganization | PMID 20045932
